Sass2009 - Approach to an α-synuclein-based BST model of Parkinson's disease (BioModels BIOMD0000000575) (part 1 of 2)

Organism: Homo sapiens
Publication: PMID 19136028
Annotated as: GO:0070841, GO:0016236, GO:0061684, GO:0043161, GO:0042417

Sass2009 - Approach to an α-synuclein-based BST model of Parkinson's disease
This model is described in the article:
A pragmatic approach to biochemical systems theory applied to an alpha-synuclein-based model of Parkinson's disease.
Sass MB, Lorenz AN, Green RL, Coleman RA.
J. Neurosci. Methods 2009 Apr; 178(2): 366-377
Abstract:
This paper presents a detailed systems model of Parkinson's disease (PD), developed utilizing a pragmatic application of biochemical systems theory (BST) intended to assist experimentalists in the study of system behavior. This approach utilizes relative values as a reasonable initial estimate for BST and provides a theoretical means of applying numerical solutions to qualitative and semi-quantitative understandings of cellular pathways and mechanisms. The approach allows for the simulation of human disease through its ability to organize and integrate existing information about metabolic pathways without having a full quantitative description of those pathways, so that hypotheses about individual processes may be tested in a systems environment. Incorporating this method, the PD model describes alpha-synuclein aggregation as mediated by dopamine metabolism, the ubiquitin-proteasome system, and lysosomal degradation, allowing for the examination of dynamic pathway interactions and the evaluation of possible toxic mechanisms in the aggregation process. Four system perturbations: elevated alpha-synuclein aggregation, impaired dopamine packaging, increased neurotoxins, and alpha-synuclein overexpression, were analyzed for correlation to qualitative PD system hypotheses present in the literature, with the model demonstrating a high level of agreement with these hypotheses. Additionally, various PD treatment methods, including levadopa and monoamine oxidase inhibition (MAOI) therapy, were applied to the disease models to examine their effects on the system. Future additions and refinements to the model may further the understanding of the emergent behaviors of the disease, helping in the identification of system sensitivities and possible therapeutic targets.

Compartments: Neuronal cytosol (size 1) GO:0005829; Vesicle (size 1) GO:0031982; Autophagosome (size 1) GO:0005776; Proteasome (size 1) GO:0000502; Lysosome (size 1) GO:0005764

Species
- Protofibril [Neuronal cytosol]: initial 0.05; UniProt P37840 SNCA. Alpha synuclein protofibril
- Fibril [Neuronal cytosol]: initial 0.025; UniProt P37840 SNCA; GO:0043205. Alpha synuclein fibril
- Lewy_body [Neuronal cytosol]: initial 0.01; UniProt P37840 SNCA; GO:0097413. Lewy Bodies
- Dopamine [Neuronal cytosol]: initial 2; CHEBI:18243. Dopamine
- OH- [Neuronal cytosol]: symbol OH; initial 0.5; CHEBI:16234. Hydroxide
- OH_radical [Neuronal cytosol]: initial 0.02; CHEBI:29191. Hydroxyl radical
- H2O2 [Neuronal cytosol]: initial 0.1; CHEBI:16240. Hidrogen Peroxide
- DA_quinone [Neuronal cytosol]: initial 0.05; CHEBI:18243; CHEBI:36141. Dopamine quinone (oxidized form)
- Ubiquitin [Neuronal cytosol]: initial 1; UniProt P0CG47 UBB. Ubiquitin
- E1 [Neuronal cytosol]: initial 0.2; UniProt P22314 UBA1. Ubiquitin-activating enzymes (E1)
- Ub-E1 [Neuronal cytosol]: symbol Ub_E1; initial 0.35; UniProt P0CG47 UBB; UniProt P22314 UBA1. Ubiquitin - Ubiquitin-activating enzymes (E1)
- UbcH8 [Neuronal cytosol]: initial 0.2; UniProt O14933 UBE2L6. Ubiquitin/ISG15-conjugating enzyme E2
- UbcH8-Ub [Neuronal cytosol]: symbol UbcH8_Ub; initial 0.35; UniProt P0CG47 UBB; UniProt O14933 UBE2L6. Ubiquitin - Ubiquitin/ISG15-conjugating enzyme E2
- Parkin [Neuronal cytosol]: initial 0.2; UniProt O60260 PRKN. E3 ubiquitin-protein ligase parkin
- Parkin-sub [Neuronal cytosol]: symbol Parkin_sub; initial 0.1; UniProt O60260 PRKN. E3 ubiquitin-protein ligase parkin - Substrate
- Parkin-synphilin-1 [Neuronal cytosol]: symbol Parkin_synphilin_1; initial 1.3; UniProt O60260 PRKN; UniProt Q9Y6H5 SNCAIP. E3 ubiquitin-protein ligase parkin - synphilin-1 complex
- Parkin-synphilin-1-ub [Neuronal cytosol]: symbol Parkin_synphilin_1_ub; initial 2.5; UniProt P0CG47 UBB; UniProt O60260 PRKN; UniProt Q9Y6H5 SNCAIP. E3 ubiquitin-protein ligase parkin - synphilin-1-ubiquitin complex
- Parkin-sub-ub4 [Neuronal cytosol]: symbol Parkin_sub_ub4; initial 0.2; UniProt P0CG47 UBB; UniProt O60260 PRKN. E3 ubiquitin-protein ligase parkin - 4 Ubiquitinated substrate
- Fragments [Neuronal cytosol]: initial 0.1; CHEBI:16670. Degraded fragments
- UCH-L1 [Neuronal cytosol]: symbol UCH_L1; initial 0.5; UniProt P09936 UCHL1. Ubiquitin carboxyl-terminal hydrolase isozyme L1 (UCH-L1)
- L-Dopa [Neuronal cytosol]: symbol L_Dopa; initial 1; CHEBI:15765. L-3,4-dihydroxyphenylalanine
- DOPAL [Neuronal cytosol]: initial 0.05; CHEBI:27978. 3,4-Dihydroxyphenylacetaldehyde (DOPAL)
- DOPAC [Neuronal cytosol]: initial 0.3; CHEBI:41941. 3,4-Dihydroxyphenylacetic acid (DOPAC)
- GSH [Neuronal cytosol]: initial 1.5; CHEBI:16856. Glutathione (GSH)
- GSSG [Neuronal cytosol]: initial 1.5; CHEBI:17858. Glutathione disulfide (GSSG)
- Fe2+ [Neuronal cytosol]: symbol Fe2; initial 0.5; fixed; CHEBI:29033. Iron (2+)
- Fe3+ [Neuronal cytosol]: symbol Fe3; initial 0.5; CHEBI:29034. Iron (Fe3+)
- UbcH8ub2 [Neuronal cytosol]: initial 0.35; UniProt P0CG47 UBB; UniProt O14933 UBE2L6. 2 Ubiquitin - Ubiquitin/ISG15-conjugating enzyme E2
- UbcH8ub3 [Neuronal cytosol]: initial 0.35; UniProt P0CG47 UBB; UniProt O14933 UBE2L6. 3 Ubiquitin - Ubiquitin/ISG15-conjugating enzyme E2
- UbcH8ub4 [Neuronal cytosol]: initial 0.35; UniProt P0CG47 UBB; UniProt O14933 UBE2L6. 4 Ubiquitin - Ubiquitin/ISG15-conjugating enzyme E2
- UbcH13/Uev1a [Neuronal cytosol]: symbol UbcH13_Uev1a; initial 0.2; UniProt P61088 UBE2N; UniProt Q13404 UBE2V1. Ubiquitin-conjugating enzyme (E2) / Ubiquitin-conjugating enzyme (Uev1a)
- UbcH13/Uev1a-ub [Neuronal cytosol]: symbol UbcH13_Uev1a_ub; initial 0.35; UniProt P0CG47 UBB; UniProt P61088 UBE2N; UniProt Q13404 UBE2V1. Ubiquitin - Ubiquitin-conjugating enzyme (E2) / Ubiquitin-conjugating enzyme (Uev1a)
- asyn-UCH-L1 [Neuronal cytosol]: symbol asyn_UCH_L1; initial 0.1; UniProt P09936 UCHL1; UniProt P37840 SNCA. Alpha synuclein - Ubiquitin carboxyl-terminal hydrolase isozyme L1 (UCH-L1)
- asyn-ub [Neuronal cytosol]: symbol asyn_ub; initial 0.05; UniProt P0CG47 UBB; UniProt P37840 SNCA. Ubiquitinated alpha synuclein
- Protofibril-UCH-L1 [Neuronal cytosol]: symbol Protofibril_UCH_L1; initial 0.025; UniProt P09936 UCHL1; UniProt P37840 SNCA. Alpha synuclein protofibril - Ubiquitin carboxyl-terminal hydrolase isozyme L1 (UCH-L1)
- Protofibril-Ub [Neuronal cytosol]: symbol Protofibril_Ub; initial 0.013; UniProt P0CG47 UBB; UniProt P37840 SNCA. Ubiquitinated alpha synuclein protofibril
- UCH-L1-asyn-ub4 [Neuronal cytosol]: symbol UCH_L1_asyn_ub4; initial 0.1; UniProt P0CG47 UBB; UniProt P09936 UCHL1; UniProt P37840 SNCA. Ubiquitin carboxyl-terminal hydrolase isozyme L1 (UCH-L1) - 4 Ubiquitinated alpha synuclein
- Hsc70-asyn [Neuronal cytosol]: symbol Hsc70_asyn; initial 0.1; UniProt P37840 SNCA; UniProt P11142 HSPA8. Alpha synuclein - Heat shock cognate 70 kDa protein (chaperone)
- Hsc70-Protofibril [Neuronal cytosol]: symbol Hsc70_Protofibril; initial 0.025; UniProt P37840 SNCA; UniProt P11142 HSPA8. Alpha synuclein protofibril - Heat shock cognate 70 kDa protein (chaperone)
- Hsc70-fibril [Neuronal cytosol]: symbol Hsc70_fibril; initial 0.013; UniProt P37840 SNCA; UniProt P11142 HSPA8; GO:0043205. Alpha synuclein fibril - Heat shock cognate 70 kDa protein (chaperone)
- Hsc70 [Neuronal cytosol]: initial 0.5; UniProt P11142 HSPA8. Heat shock cognate 70 kDa protein (chaperone)
- DA-S-parkin [Neuronal cytosol]: symbol DA_S_parkin; initial 0.2; CHEBI:18243; CHEBI:36141; UniProt O60260 PRKN. Dopamine quinone (oxidized form) - E3 ubiquitin-protein ligase parkin
- O2- [Neuronal cytosol]: symbol O2; initial 0.02; CHEBI:18421. Superoxide radical (O2-)
- DA-GSH [Neuronal cytosol]: symbol DA_GSH; initial 0.2; CHEBI:18243; CHEBI:16856. Dopamine - Glutathione (GSH)
- Neuromelanin [Neuronal cytosol]: initial 1; CHEBI:27404; CHEBI:60027. Neuromelanin (NM)
- Neuromelanin-ntox-Fe3+ [Neuronal cytosol]: symbol Neuromelanin_ntox_Fe3; initial 0.5; CHEBI:60027; CHEBI:27404; CHEBI:29034; CHEBI:50910. Neuromelanin (NM) with neurotoxins and Fe2+. Neurotoxins such as rotenone and MPTP.
- Alpha_synuclein [Neuronal cytosol]: initial 0.2; fixed; UniProt P37840 SNCA. Alpha synuclein
- ATP [Neuronal cytosol]: initial 2; fixed; CHEBI:15422. Adenosine triphosphate (ATP)
- Synphilin-1 [Neuronal cytosol]: symbol Synphilin_1; initial 0.05; fixed; UniProt Q9Y6H5 SNCAIP. Synphilin-1
- Substrate [Neuronal cytosol]: initial 0.4; fixed. Substrate
- TH [Neuronal cytosol]: initial 0.6; fixed; UniProt P07101 TH. Tyrosine hydroxylase (TH)
- L-Tyr [Neuronal cytosol]: symbol L_Tyr; initial 5; fixed; CHEBI:17895. L-Tyrosine
- CO2 [Neuronal cytosol]: initial 0.5; fixed; CHEBI:16526. Carbon dioxide (CO2)
- Neurotoxins [Neuronal cytosol]: initial 0.01; fixed; CHEBI:50910. Neurotoxins such as rotenone and MPTP
- Bioamines [Neuronal cytosol]: initial 0.1; fixed; CHEBI:32952; CHEBI:24432. Biogenic amine
- VMAT2 [Neuronal cytosol]: initial 2; fixed; UniProt Q05940 SLC18A2. vesicular monoamine transporter 2 (VMAT2)
- O2 [Neuronal cytosol]: symbol O2_0; initial 2; fixed; CHEBI:15379. Oxygen (O2)
- MAO [Neuronal cytosol]: initial 1.5; fixed; UniProt P21397 MAOA. L-Monoamine oxidases (MAO)
- NH3 [Neuronal cytosol]: initial 0.5; fixed; CHEBI:16134. Ammonia (NH3)
- ALDH [Neuronal cytosol]: initial 1.5; fixed; UniProt P30838 ALDH3A1. Aldehyde dehydrogenases (ALDH)
- NAD+ [Neuronal cytosol]: symbol NAD; initial 1.5; fixed; CHEBI:15846. Nicotinamide adenine dinucleotide (oxidized)
- NADH [Neuronal cytosol]: initial 1.5; fixed; CHEBI:16908. Nicotinamide adenine dinucleotide (reduced)
- Catalase [Neuronal cytosol]: initial 1; fixed; UniProt P04040 CAT. Catalase
- H2O [Neuronal cytosol]: initial 3; fixed; CHEBI:15377. Water (H2O)
- Gluta_per [Neuronal cytosol]: initial 0.8; fixed; UniProt P07203 GPX1. Glutathione peroxidase
- Gluta_red [Neuronal cytosol]: initial 0.8; fixed; UniProt P78417 GSTO1. Glutathione reductase
- DDC [Neuronal cytosol]: initial 1.5; fixed; UniProt P20711 DDC. Aromatic L-amino acid decarboxylase (DDC)
- Preautophagosome_membrane [Neuronal cytosol]: initial 1; fixed; GO:0000421. Preautophagosome membrane
- SOD [Neuronal cytosol]: initial 0.6; fixed; UniProt P00441 SOD1. Superoxide dismutases (SOD)
- Cysteine [Neuronal cytosol]: initial 0.5; fixed; CHEBI:15356. Cysteine
- V-DA [Vesicle]: symbol V_DA; initial 10; CHEBI:18243. Vesicular dopamine
- V-ntox-ba [Vesicle]: symbol V_ntox_ba; initial 0.3; CHEBI:50910; CHEBI:32952; CHEBI:24432. Vesicular neurotoxins and bio-amines. Neurotoxins such as rotenone and MPTP.
- Vesicle [Vesicle]: symbol Vesicle_0; initial 1; fixed; GO:0031982. Vesicle
- Autophagosome [Autophagosome]: symbol Autophagosome_0; initial 0.5; GO:0005776. Autophagosome
- Proteasome [Proteasome]: symbol Proteasome_0; initial 1.5; fixed; GO:0000502. Proteasome
- Lysosome [Lysosome]: symbol Lysosome_0; initial 2.5; fixed; GO:0005764. Lysosome

Reactions
1. J1: Alpha_synuclein [Neuronal cytosol] => Protofibril [Neuronal cytosol]
   modifiers: Alpha_synuclein [Neuronal cytosol]
   rate = Neuronal_cytosol * J1Sub(k1, Alpha_synuclein, g11)
   Protofibril aggregation
2. J2: Protofibril [Neuronal cytosol] => Fibril [Neuronal cytosol]
   modifiers: Protofibril [Neuronal cytosol]
   rate = Neuronal_cytosol * J1Sub(k2, Protofibril, g22)
   Fibril aggregation
3. J3: Fibril [Neuronal cytosol] + Parkin-synphilin-1-ub [Neuronal cytosol] => Lewy_body [Neuronal cytosol]
   modifiers: Fibril [Neuronal cytosol], Parkin-synphilin-1-ub [Neuronal cytosol]
   rate = Neuronal_cytosol * J2Sub(k3, Fibril, g23, Parkin_synphilin_1_ub, g326)
   Lewy Body formation
4. J4: Parkin-sub-ub4 [Neuronal cytosol] => Parkin [Neuronal cytosol] + Fragments [Neuronal cytosol] + 4 Ubiquitin [Neuronal cytosol]
   modifiers: Proteasome [Proteasome] (raises the rate), ATP [Neuronal cytosol] (raises the rate), UCH-L1 [Neuronal cytosol] (raises the rate), Parkin-sub-ub4 [Neuronal cytosol]
   rate = Neuronal_cytosol * J1Sub3Mod(k4, Parkin_sub_ub4, g427, Proteasome_0, g412, ATP, g415, UCH_L1, g430)
   Proteasome Degradation of parkin-sub-ub4
5. J6: Ubiquitin [Neuronal cytosol] + E1 [Neuronal cytosol] => Ub-E1 [Neuronal cytosol]
   modifiers: ATP [Neuronal cytosol] (raises the rate), Ubiquitin [Neuronal cytosol], E1 [Neuronal cytosol]
   rate = Neuronal_cytosol * J2Sub1Mod(k6, Ubiquitin, g613, E1, g614, ATP, g615)
   Ubiquitin Activation
6. J7: Ub-E1 [Neuronal cytosol] + UbcH8 [Neuronal cytosol] => E1 [Neuronal cytosol] + UbcH8-Ub [Neuronal cytosol]
   modifiers: ATP [Neuronal cytosol] (raises the rate), Ub-E1 [Neuronal cytosol], UbcH8 [Neuronal cytosol]
   rate = Neuronal_cytosol * J2Sub1Mod(k7, Ub_E1, g716, UbcH8, g717, ATP, g715)
   Ubiquitin Conjugation
7. J8: Parkin [Neuronal cytosol] + Substrate [Neuronal cytosol] => Parkin-sub [Neuronal cytosol]
   modifiers: Parkin [Neuronal cytosol], Substrate [Neuronal cytosol]
   rate = Neuronal_cytosol * J2Sub(k8, Parkin, g819, Substrate, g821)
   Substrate ligation
8. J9: Parkin [Neuronal cytosol] + Synphilin-1 [Neuronal cytosol] => Parkin-synphilin-1 [Neuronal cytosol]
   modifiers: Parkin [Neuronal cytosol], Synphilin-1 [Neuronal cytosol]
   rate = Neuronal_cytosol * J2Sub(k9, Parkin, g919, Synphilin_1, g920)
   Synphilin-1 ligation
9. J10: Parkin-synphilin-1 [Neuronal cytosol] + UbcH13/Uev1a-ub [Neuronal cytosol] => Parkin-synphilin-1-ub [Neuronal cytosol] + UbcH13/Uev1a [Neuronal cytosol]
   modifiers: Parkin-synphilin-1 [Neuronal cytosol], UbcH13/Uev1a-ub [Neuronal cytosol]
   rate = Neuronal_cytosol * J2Sub(k10, Parkin_synphilin_1, g1025, UbcH13_Uev1a_ub, g1072)
   K63 Synphilin-1 Ubiquitination
10. J11: Parkin-sub [Neuronal cytosol] + UbcH8ub4 [Neuronal cytosol] => Parkin-sub-ub4 [Neuronal cytosol] + UbcH8 [Neuronal cytosol]
   modifiers: Parkin-sub [Neuronal cytosol], UbcH8ub4 [Neuronal cytosol]
   rate = Neuronal_cytosol * J2Sub(k11, Parkin_sub, g1124, UbcH8ub4, g1170)
   K48 Substrate Ubiquitination
11. J13: L-Tyr [Neuronal cytosol] + O2 [Neuronal cytosol] => L-Dopa [Neuronal cytosol]
   modifiers: TH [Neuronal cytosol] (raises the rate), L-Tyr [Neuronal cytosol], O2 [Neuronal cytosol]
   rate = Neuronal_cytosol * J2Sub1Mod(k13, L_Tyr, g1336, O2_0, g1351, TH, g1335)
   L-Dopa formation
12. J14: L-Dopa [Neuronal cytosol] => Dopamine [Neuronal cytosol] + CO2 [Neuronal cytosol]
   modifiers: DDC [Neuronal cytosol] (raises the rate), L-Dopa [Neuronal cytosol]
   rate = Neuronal_cytosol * J1Sub1Mod(k14, L_Dopa, g1437, DDC, g1467)
   Dopamine formation
13. J15: Dopamine [Neuronal cytosol] + Vesicle [Vesicle] => V-DA [Vesicle]
   modifiers: VMAT2 [Neuronal cytosol] (raises the rate), Dopamine [Neuronal cytosol], Vesicle [Vesicle]
   rate = J2Sub1Mod(k15, Dopamine, g156, Vesicle_0, g1544, VMAT2, g1545)
   Dopamine vesicle packaging
14. J16: Bioamines [Neuronal cytosol] + Vesicle [Vesicle] => V-ntox-ba [Vesicle]
   modifiers: Bioamines [Neuronal cytosol], Vesicle [Vesicle]
   rate = J2Sub(k16, Bioamines, g1643, Vesicle_0, g1644)
   Bioamine vesicle packaging
15. J17: Neurotoxins [Neuronal cytosol] + Vesicle [Vesicle] => V-ntox-ba [Vesicle]
   modifiers: Neurotoxins [Neuronal cytosol], Vesicle [Vesicle]
   rate = J2Sub(k17, Neurotoxins, g1742, Vesicle_0, g1744)
   Neurotoxin vesicle packaging
16. J18: Dopamine [Neuronal cytosol] + O2 [Neuronal cytosol] => DA_quinone [Neuronal cytosol] + O2- [Neuronal cytosol]
   modifiers: Dopamine [Neuronal cytosol], O2 [Neuronal cytosol]
   rate = Neuronal_cytosol * J2Sub(k18, Dopamine, g186, O2_0, g1851)
   DA quinone and superoxide radical synthesis
17. J19: Dopamine [Neuronal cytosol] + O2 [Neuronal cytosol] + H2O [Neuronal cytosol] => NH3 [Neuronal cytosol] + DOPAL [Neuronal cytosol] + H2O2 [Neuronal cytosol]
   modifiers: MAO [Neuronal cytosol] (raises the rate), Dopamine [Neuronal cytosol], O2 [Neuronal cytosol], H2O [Neuronal cytosol]
   rate = Neuronal_cytosol * J3Sub1Mod(k19, Dopamine, g196, O2_0, g1951, H2O, g1960, MAO, g1953)
   DOPAL and H2O2 synthesis
18. J20: H2O2 [Neuronal cytosol] + Fe2+ [Neuronal cytosol] => Fe3+ [Neuronal cytosol] + OH_radical [Neuronal cytosol] + OH- [Neuronal cytosol]
   modifiers: H2O2 [Neuronal cytosol], Fe2+ [Neuronal cytosol]
   rate = Neuronal_cytosol * J2Sub(k20, H2O2, g209, Fe2, g2065)
   Iron oxidation and formation of OH radicals
19. J21: Fe3+ [Neuronal cytosol] => Fe2+ [Neuronal cytosol]
   modifiers: Fe3+ [Neuronal cytosol]
   rate = Neuronal_cytosol * J1Sub(k21, Fe3, g2166)
   Iron reduction
20. J22: H2O2 [Neuronal cytosol] => H2O [Neuronal cytosol] + O2 [Neuronal cytosol]
   modifiers: Catalase [Neuronal cytosol] (raises the rate), H2O2 [Neuronal cytosol]
   rate = Neuronal_cytosol * J1Sub1Mod(k22, H2O2, g229, Catalase, g2259)
   H2O2 depletion by catalase
21. J23: H2O2 [Neuronal cytosol] + GSH [Neuronal cytosol] => H2O [Neuronal cytosol] + GSSG [Neuronal cytosol]
   modifiers: Gluta_per [Neuronal cytosol] (raises the rate), H2O2 [Neuronal cytosol], GSH [Neuronal cytosol]
   rate = Neuronal_cytosol * J2Sub1Mod(k23, H2O2, g239, GSH, g2362, Gluta_per, g2361)
   H2O2 depletion by GSH
22. J24: GSSG [Neuronal cytosol] => GSH [Neuronal cytosol]
   modifiers: Gluta_red [Neuronal cytosol] (raises the rate), GSSG [Neuronal cytosol]
   rate = Neuronal_cytosol * J1Sub1Mod(k24, GSSG, g2463, Gluta_red, g2464)
23. J25: DOPAL [Neuronal cytosol] + NAD+ [Neuronal cytosol] => DOPAC [Neuronal cytosol] + NADH [Neuronal cytosol]
   modifiers: ALDH [Neuronal cytosol] (raises the rate), DOPAL [Neuronal cytosol], NAD+ [Neuronal cytosol]
   rate = Neuronal_cytosol * J2Sub1Mod(k25, DOPAL, g2552, NAD, g2556, ALDH, g2555)
   DOPAC formation